Curated chemical-gene interactions, Comparative Toxicogenomics Database (part 2 of 2)
Organism: Homo sapiens

- Dizocilpine Maleate inhibits the reaction [[the compound affects cellular calcium ion homeostasis] which results in increased abundance of Calcium], in Kidney Tubules, Proximal, Cell Line (PMID 30907447)
- the compound affects cellular calcium ion homeostasis, in Neurons, Cell Line, Tumor (PMID 34748853)
- [the compound affects cellular calcium ion homeostasis] which results in increased abundance of Calcium, in Neurons, Cell Line, Tumor (PMID 34748853)
- [the compound affects cellular calcium ion homeostasis] which results in increased abundance of Calcium, in Kidney Tubules, Proximal, Cell Line (PMID 30907447)
- 6-hydroxy-2,5,7,8-tetramethylchroman-2-carboxylic acid inhibits the reaction [the compound results in decreased cellular metabolic process], in Neurons, Cell Line, Tumor (PMID 31874349)
- Acetylcysteine inhibits the reaction [the compound results in decreased cellular metabolic process], in Neurons, Cell Line, Tumor (PMID 31874349)
- the compound affects cellular metabolic process, in Prostate, Cell Line, Transformed (PMID 37047296)
- the compound affects cellular metabolic process, in PC-3 Cells (PMID 37047296)
- [the compound co-treated with fipronil] promotes the reaction [imidacloprid results in decreased cellular metabolic process], in Hep G2 Cells (PMID 35850439)
- [the compound co-treated with imidacloprid] promotes the reaction [fipronil results in decreased cellular metabolic process], in Hep G2 Cells (PMID 35850439)
- the compound results in decreased cellular metabolic process, in Neural Stem Cells, Cells, Cultured (PMID 30605748)
- the compound results in decreased cellular metabolic process, in Neurons, Cell Line, Tumor (PMID 31874349)
- the compound results in decreased cellular metabolic process, in Hep G2 Cells (PMID 35850439)
- the compound results in decreased cellular metabolic process, in Prostate, Cell Line, Tumor (PMID 37047296)
- the compound results in decreased cellular metabolic process, in MCF-7 Cells (PMID 35457321)
- the compound results in decreased cellular metabolic process, in A549 Cells (PMID 34542374)
- the compound results in increased cellular metabolic process, in Neurons, Cell Line, Tumor (PMID 34748853)
- [imidacloprid co-treated with fipronil] promotes the reaction [the compound results in decreased cellular metabolic process], in Hep G2 Cells (PMID 35850439)
- Melatonin inhibits the reaction [the compound results in decreased cellular metabolic process], in Neurons, Cell Line, Tumor (PMID 31874349)
- Silybin inhibits the reaction [the compound results in decreased cellular metabolic process], in Neurons, Cell Line, Tumor (PMID 31874349)
- [CYP1A1 gene SNP promotes the reaction [the compound results in decreased activity of BCHE protein]] which results in decreased cholinesterase activity, in Serum (PMID 31836050)
- the compound results in increased cysteine-type endopeptidase activity, in Neurons, Cell Line, Tumor (PMID 31874349)
- Silybin inhibits the reaction [the compound results in increased cysteine-type endopeptidase activity], in Neurons, Cell Line, Tumor (PMID 31874349)
- the compound results in increased detection of oxidative stress, in Hep G2 Cells (PMID 36028061)
- [the compound results in increased detection of oxidative stress] which results in increased abundance of Reactive Oxygen Species, in Hep G2 Cells (PMID 36028061)
- the compound results in decreased DNA methylation on cytosine, in Blood Cells (PMID 31751608)
- the compound results in increased DNA methylation on cytosine, in A549 Cells (PMID 34542374)
- the compound affects DNA methylation on cytosine within a CG sequence, in Blood Cells (PMID 34516295)
- [the compound results in increased abundance of aminomethylphosphonic acid (AMPA)] which affects DNA methylation on cytosine within a CG sequence, in Leukocytes (PMID 35377194)
- 1,2-Dihydroxybenzene-3,5-Disulfonic Acid Disodium Salt inhibits the reaction [the compound results in increased DNA modification], in Bronchi, Epithelial Cells, Cell Line (PMID 29359425)
- 1,2-Dihydroxybenzene-3,5-Disulfonic Acid Disodium Salt inhibits the reaction [[the compound results in increased DNA modification] which results in increased oxidation of Purines], in Bronchi, Epithelial Cells, Cell Line (PMID 29359425)
- 1,2-Dihydroxybenzene-3,5-Disulfonic Acid Disodium Salt inhibits the reaction [[the compound results in increased DNA modification] which results in increased oxidation of Pyrimidines], in Bronchi, Epithelial Cells, Cell Line (PMID 29359425)
- Acetylcysteine inhibits the reaction [the compound results in increased DNA modification], in Bronchi, Epithelial Cells, Cell Line (PMID 29359425)
- Acetylcysteine inhibits the reaction [[the compound results in increased DNA modification] which results in increased oxidation of Purines], in Bronchi, Epithelial Cells, Cell Line (PMID 29359425)
- Acetylcysteine inhibits the reaction [[the compound results in increased DNA modification] which results in increased oxidation of Pyrimidines], in Bronchi, Epithelial Cells, Cell Line (PMID 29359425)
- the compound results in increased DNA modification, in Neural Stem Cells, Cell Line, Tumor (PMID 29359425)
- the compound results in increased DNA modification, in Bronchi, Epithelial Cells, Cell Line (PMID 29359425)
- [the compound results in increased DNA modification] which results in increased oxidation of Purines, in Bronchi, Epithelial Cells, Cell Line (PMID 29359425)
- [the compound results in increased DNA modification] which results in increased oxidation of Purines, in Neural Stem Cells, Cell Line, Tumor (PMID 29359425)
- [the compound results in increased DNA modification] which results in increased oxidation of Pyrimidines, in Bronchi, Epithelial Cells, Cell Line (PMID 29359425)
- [the compound results in increased DNA modification] which results in increased oxidation of Pyrimidines, in Neural Stem Cells, Cell Line, Tumor (PMID 29359425)
- the compound affects establishment of endothelial barrier, in Brain, Microvessels, Endothelial Cells, Cells, Cultured (PMID 30605748)
- [the compound affects establishment of endothelial barrier] which results in increased transport of Fluorescein, in Brain, Microvessels, Endothelial Cells, Cells, Cultured (PMID 30605748)
- [the compound affects establishment of endothelial barrier] which results in increased transport of Mannitol, in Brain, Microvessels, Endothelial Cells, Cells, Cultured (PMID 30605748)
- the compound results in decreased establishment of endothelial barrier, in Intestines, Caco-2 Cells (PMID 15683179)
- the compound affects estrogen secretion, in MCF-7 Cells, Extracellular Fluid (PMID 35457321)
- the compound affects estrogen secretion, in Breast, Cell Line, Tumor, Extracellular Fluid (PMID 35457321)
- [the compound affects estrogen secretion] which results in increased secretion of Estradiol, in MCF-7 Cells, Extracellular Fluid (PMID 35457321)
- [the compound affects estrogen secretion] which results in increased secretion of Estradiol, in Breast, Cell Line, Tumor, Extracellular Fluid (PMID 35457321)
- the compound affects glutathione metabolic process, in Epithelial Cells, Cell Line, Tumor (PMID 24999230)
- [the compound affects glutathione metabolic process] which results in increased abundance of Glutathione, in Epithelial Cells, Cell Line, Tumor (PMID 24999230)
- the compound results in decreased glutathione transferase activity, in Prostate, Cell Line, Transformed (PMID 37047296)
- [the compound results in increased abundance of aminomethylphosphonic acid (AMPA)] which results in increased inflammatory response, in Liver (PMID 36856429)
- the compound results in increased lactate dehydrogenase activity, in Hep G2 Cells, Extracellular Fluid (PMID 35850439)
- [fipronil co-treated with imidacloprid co-treated with the compound] results in increased L-aspartate:2-oxoglutarate aminotransferase activity, in Hep G2 Cells, Extracellular Fluid (PMID 35850439)
- the compound results in increased L-aspartate:2-oxoglutarate aminotransferase activity, in Hep G2 Cells, Extracellular Fluid (PMID 35850439)
- Acetylcysteine inhibits the reaction [[the compound affects lipid catabolic process] which results in increased abundance of Malondialdehyde], in Neurons, Cell Line, Tumor (PMID 31874349)
- the compound affects lipid catabolic process, in Neurons, Cell Line, Tumor (PMID 31874349)
- [the compound affects lipid catabolic process] which results in increased abundance of Malondialdehyde, in Neurons, Cell Line, Tumor (PMID 31874349)
- Silybin inhibits the reaction [[the compound affects lipid catabolic process] which results in increased abundance of Malondialdehyde], in Neurons, Cell Line, Tumor (PMID 31874349)
- the compound results in increased mitochondrial depolarization, in Hep G2 Cells, Mitochondria (PMID 35850439)
- [imidacloprid co-treated with fipronil co-treated with the compound] results in increased mitochondrial depolarization, in Hep G2 Cells, Mitochondria (PMID 35850439)
- afimoxifene inhibits the reaction [[the compound results in increased positive regulation of mitotic cell cycle] which results in increased mitotic S phase], in Bile Ducts, Intrahepatic, Cell Line, Tumor (PMID 29890199)
- [the compound results in increased positive regulation of mitotic cell cycle] which results in increased mitotic S phase, in Bile Ducts, Intrahepatic, Cell Line, Tumor (PMID 29890199)
- the compound results in increased negative regulation of apoptotic process, in Neuroepithelial Cells, Induced Pluripotent Stem Cells (PMID 35485992)
- the compound results in increased negative regulation of catalase activity, in Kidney Tubules, Proximal, Cell Line (PMID 30907447)
- the compound results in increased negative regulation of cell growth, in Cell Line, Tumor (PMID 39094917)
- [Chlorpyrifos co-treated with decamethrin co-treated with polymarcine co-treated with the compound] inhibits the reaction [Cisplatin results in increased negative regulation of cell population proliferation], in Neuroglia, Cell Line, Tumor (PMID 32800223)
- [Chlorpyrifos co-treated with decamethrin co-treated with polymarcine co-treated with the compound] inhibits the reaction [Fluorouracil results in increased negative regulation of cell population proliferation], in Neuroglia, Cell Line, Tumor (PMID 32800223)
- [Chlorpyrifos co-treated with decamethrin co-treated with polymarcine co-treated with the compound] inhibits the reaction [Temozolomide results in increased negative regulation of cell population proliferation], in Neuroglia, Cell Line, Tumor (PMID 32800223)
- [Chlorpyrifos co-treated with decamethrin co-treated with polymarcine co-treated with the compound] results in increased negative regulation of cell population proliferation, in Neuroglia, Cell Line, Tumor (PMID 32800223)
- the compound results in increased negative regulation of flagellated sperm motility, in Spermatozoa (PMID 8847449)
- the compound results in increased negative regulation of glutathione peroxidase activity, in Kidney Tubules, Proximal, Cell Line (PMID 30907447)
- the compound results in increased negative regulation of succinate dehydrogenase activity, in Human Umbilical Vein Endothelial Cells, Mitochondria (PMID 19105591)
- the compound results in increased negative regulation of succinate dehydrogenase activity, in HEK293 Cells, Mitochondria (PMID 19105591)
- the compound results in increased negative regulation of succinate dehydrogenase activity, in Placenta, Cell Line, Mitochondria (PMID 19105591)
- the compound results in increased negative regulation of superoxide dismutase activity, in Kidney Tubules, Proximal, Cell Line (PMID 30907447)
- Acetylcysteine inhibits the reaction [[the compound affects nitric oxide metabolic process] which results in increased abundance of Nitric Oxide], in Neurons, Cell Line, Tumor (PMID 31874349)
- the compound affects nitric oxide metabolic process, in Neurons, Cell Line, Tumor (PMID 31874349)
- [the compound affects nitric oxide metabolic process] which results in increased abundance of Nitric Oxide, in Neurons, Cell Line, Tumor (PMID 31874349)
- Melatonin inhibits the reaction [[the compound affects nitric oxide metabolic process] which results in increased abundance of Nitric Oxide], in Neurons, Cell Line, Tumor (PMID 31874349)
- Silybin inhibits the reaction [[the compound affects nitric oxide metabolic process] which results in increased abundance of Nitric Oxide], in Neurons, Cell Line, Tumor (PMID 31874349)
- the compound inhibits the reaction [CGA protein results in increased oocyte maturation], in Oocytes (PMID 30266436)
- 1,2-bis(2-aminophenoxy)ethane N,N,N',N'-tetraacetic acid acetoxymethyl ester inhibits the reaction [the compound results in increased positive regulation of apoptotic process], in Kidney Tubules, Proximal, Cell Line (PMID 30907447)
- Acetylcysteine inhibits the reaction [the compound results in increased positive regulation of apoptotic process], in Kidney Tubules, Proximal, Cell Line (PMID 30907447)
- [Chlorpyrifos co-treated with decamethrin co-treated with polymarcine co-treated with the compound] inhibits the reaction [Cisplatin results in increased positive regulation of apoptotic process], in Neuroglia, Cell Line, Tumor (PMID 32800223)
- [Chlorpyrifos co-treated with decamethrin co-treated with polymarcine co-treated with the compound] inhibits the reaction [Fluorouracil results in increased positive regulation of apoptotic process], in Neuroglia, Cell Line, Tumor (PMID 32800223)
- [Chlorpyrifos co-treated with decamethrin co-treated with polymarcine co-treated with the compound] inhibits the reaction [Temozolomide results in increased positive regulation of apoptotic process], in Neuroglia, Cell Line, Tumor (PMID 32800223)
- Dizocilpine Maleate inhibits the reaction [the compound results in increased positive regulation of apoptotic process], in Kidney Tubules, Proximal, Cell Line (PMID 30907447)
- the compound results in increased positive regulation of apoptotic process, in Epithelial Cells, Cell Line, Tumor (PMID 24999230)
- the compound results in increased positive regulation of apoptotic process, in Human Umbilical Vein Endothelial Cells, Mitochondria (PMID 19105591)
- the compound results in increased positive regulation of apoptotic process, in HEK293 Cells, Mitochondria (PMID 19105591)
- the compound results in increased positive regulation of apoptotic process, in Placenta, Cell Line, Mitochondria (PMID 19105591)
- the compound results in increased positive regulation of apoptotic process, in Kidney Tubules, Proximal, Cell Line (PMID 30907447)
- polyoxyethyleneamine promotes the reaction [the compound results in increased positive regulation of apoptotic process], in Human Umbilical Vein Endothelial Cells, Mitochondria (PMID 19105591)
- polyoxyethyleneamine promotes the reaction [the compound results in increased positive regulation of apoptotic process], in HEK293 Cells, Mitochondria (PMID 19105591)
- polyoxyethyleneamine promotes the reaction [the compound results in increased positive regulation of apoptotic process], in Placenta, Cell Line, Mitochondria (PMID 19105591)
- [the compound co-treated with Herbicides] results in increased positive regulation of cell death, in Hep G2 Cells (PMID 19539684)
- the compound results in increased positive regulation of cell death, in Placenta, Cell Line (PMID 15929894)
- the compound results in increased positive regulation of cell death, in Hep G2 Cells (PMID 19539684)
- [[Chlorpyrifos co-treated with decamethrin co-treated with polymarcine co-treated with the compound] results in decreased susceptibility to Cisplatin] which results in increased positive regulation of cell migration, in Neuroglia, Cell Line, Tumor (PMID 32800223)
- [[Chlorpyrifos co-treated with decamethrin co-treated with polymarcine co-treated with the compound] results in decreased susceptibility to Fluorouracil] which results in increased positive regulation of cell migration, in Neuroglia, Cell Line, Tumor (PMID 32800223)
- [[Chlorpyrifos co-treated with decamethrin co-treated with polymarcine co-treated with the compound] results in decreased susceptibility to Temozolomide] which results in increased positive regulation of cell migration, in Neuroglia, Cell Line, Tumor (PMID 32800223)
- [Chlorpyrifos co-treated with decamethrin co-treated with polymarcine co-treated with the compound] results in increased positive regulation of cell migration, in Neuroglia, Cell Line, Tumor (PMID 32800223)
- Acetylcysteine inhibits the reaction [[[the compound results in increased abundance of Reactive Oxygen Species] which results in decreased abundance of Calcium] which results in increased positive regulation of cell population proliferation], in Skin, Keratinocytes, Cell Line (PMID 24073338)
- afimoxifene inhibits the reaction [the compound results in increased positive regulation of cell population proliferation], in Bile Ducts, Intrahepatic, Cell Line, Tumor (PMID 29890199)
- [ESR1 protein results in increased susceptibility to the compound] which results in increased positive regulation of cell population proliferation, in Bile Ducts, Intrahepatic, Cell Line, Tumor (PMID 29890199)
- Genistein promotes the reaction [the compound results in increased positive regulation of cell population proliferation], in Breast, Cell Line, Tumor (PMID 23756170)
- [[the compound results in increased abundance of Reactive Oxygen Species] which results in decreased abundance of Calcium] which results in increased positive regulation of cell population proliferation, in Skin, Keratinocytes, Cell Line (PMID 24073338)
- the compound results in increased positive regulation of cell population proliferation, in Breast, Cell Line, Tumor (PMID 23756170)
- the compound results in increased positive regulation of cell population proliferation, in MCF-7 Cells (PMID 28711546)
- the compound results in increased positive regulation of cell population proliferation, in Bile Ducts, Intrahepatic, Cell Line, Tumor (PMID 29890199)
- the compound results in increased positive regulation of cellular response to oxidative stress, in Kidney Tubules, Proximal, Cell Line (PMID 30907447)
- Fulvestrant inhibits the reaction [the compound results in increased positive regulation of intracellular estrogen receptor signaling pathway], in Breast, Cell Line, Tumor (PMID 23756170)
- Fulvestrant inhibits the reaction [the compound results in increased positive regulation of intracellular estrogen receptor signaling pathway], in Mammary Glands, Human, Cell Line, Tumor (PMID 28711546)
- Genistein promotes the reaction [the compound results in increased positive regulation of intracellular estrogen receptor signaling pathway], in Breast, Cell Line, Tumor (PMID 23756170)
- the compound results in increased positive regulation of intracellular estrogen receptor signaling pathway, in Breast, Cell Line, Tumor (PMID 23756170)
- the compound results in increased positive regulation of intracellular estrogen receptor signaling pathway, in Mammary Glands, Human, Cell Line, Tumor (PMID 28711546)
- the compound results in increased positive regulation of intrinsic apoptotic signaling pathway in response to DNA damage, in Cell Line, Tumor (PMID 39094917)
- afimoxifene inhibits the reaction [the compound results in increased positive regulation of mitotic cell cycle], in Bile Ducts, Intrahepatic, Cell Line, Tumor (PMID 29890199)
- the compound results in increased positive regulation of mitotic cell cycle, in Bile Ducts, Intrahepatic, Cell Line, Tumor (PMID 29890199)
- [the compound co-treated with 2,4-Dichlorophenoxyacetic Acid co-treated with mancozeb co-treated with Atrazine co-treated with aminomethylphosphonic acid (AMPA) co-treated with 2,4-Dichlorophenoxyacetic Acid metabolite co-treated with Ethylenethiourea co-treated with desethylatrazine] results in increased positive regulation of nitric oxide biosynthetic process, in THP-1 Cells (PMID 37236337)
- [Chlorpyrifos co-treated with decamethrin co-treated with polymarcine co-treated with the compound] inhibits the reaction [Cisplatin results in increased positive regulation of reactive oxygen species biosynthetic process], in Neuroglia, Cell Line, Tumor (PMID 32800223)
- [Chlorpyrifos co-treated with decamethrin co-treated with polymarcine co-treated with the compound] inhibits the reaction [Fluorouracil results in increased positive regulation of reactive oxygen species biosynthetic process], in Neuroglia, Cell Line, Tumor (PMID 32800223)
- [Chlorpyrifos co-treated with decamethrin co-treated with polymarcine co-treated with the compound] inhibits the reaction [Temozolomide results in increased positive regulation of reactive oxygen species biosynthetic process], in Neuroglia, Cell Line, Tumor (PMID 32800223)
- the compound results in increased positive regulation of reactive oxygen species biosynthetic process, in Epithelial Cells, Cell Line, Tumor (PMID 24999230)
- the compound results in increased positive regulation of reactive oxygen species biosynthetic process, in Neural Stem Cells, Cell Line, Tumor (PMID 29359425)
- the compound results in increased positive regulation of reactive oxygen species biosynthetic process, in Bronchi, Epithelial Cells, Cell Line (PMID 29359425)
- the compound results in increased protein oxidation, in Prostate, Cell Line, Transformed (PMID 37047296)
- 1,2-bis(2-aminophenoxy)ethane N,N,N',N'-tetraacetic acid acetoxymethyl ester inhibits the reaction [[the compound affects reactive oxygen species metabolic process] which results in increased abundance of Reactive Oxygen Species], in Kidney Tubules, Proximal, Cell Line (PMID 30907447)
- Acetylcysteine inhibits the reaction [[the compound affects reactive oxygen species metabolic process] which results in increased abundance of Reactive Oxygen Species], in Neurons, Cell Line, Tumor (PMID 31874349)
- Acetylcysteine inhibits the reaction [[the compound affects reactive oxygen species metabolic process] which results in increased abundance of Reactive Oxygen Species], in Kidney Tubules, Proximal, Cell Line (PMID 30907447)
- Dizocilpine Maleate inhibits the reaction [[the compound affects reactive oxygen species metabolic process] which results in increased abundance of Reactive Oxygen Species], in Kidney Tubules, Proximal, Cell Line (PMID 30907447)
- the compound affects reactive oxygen species metabolic process, in Neurons, Cell Line, Tumor (PMID 31874349, 34748853)
- the compound affects reactive oxygen species metabolic process, in Hep G2 Cells (PMID 36625791)
- the compound affects reactive oxygen species metabolic process, in Breast, Cell Line, Tumor, Intracellular Space (PMID 35457321)
- [the compound affects reactive oxygen species metabolic process] which results in decreased abundance of the compound, in Breast, Cell Line, Tumor, Intracellular Space (PMID 35457321)
- [the compound affects reactive oxygen species metabolic process] which results in increased abundance of Reactive Oxygen Species, in Neurons, Cell Line, Tumor (PMID 31874349, 34748853)
- [the compound affects reactive oxygen species metabolic process] which results in increased abundance of Reactive Oxygen Species, in Kidney Tubules, Proximal, Cell Line (PMID 30907447)
- [the compound affects reactive oxygen species metabolic process] which results in increased abundance of Reactive Oxygen Species, in Hep G2 Cells (PMID 36625791)
- Silybin inhibits the reaction [[the compound affects reactive oxygen species metabolic process] which results in increased abundance of Reactive Oxygen Species], in Neurons, Cell Line, Tumor (PMID 31874349)
- the compound affects regulation of base-excision repair, in Bronchi, Epithelial Cells, Cell Line (PMID 29359425)
- the compound affects regulation of base-excision repair, in Neural Stem Cells, Cell Line, Tumor (PMID 29359425)
- [the compound results in increased abundance of aminomethylphosphonic acid (AMPA)] which affects regulation of DNA methylation, in Leukocytes (PMID 35377194)
- the compound affects regulation of membrane permeability, in Intestines, Caco-2 Cells (PMID 15683179)
- [the compound results in increased abundance of aminomethylphosphonic acid (AMPA)] which results in increased transaminase activity, in Liver, Blood (PMID 36856429)

Compound: Glyphosate (MeSH D000097797)
